Curated chemical-gene interactions, Comparative Toxicogenomics Database
Organism: Homo sapiens

Interactions in context:
- the compound binds to and results in increased activity of AHR protein (PMID 28186253)

Compound: 9-nitrophenanthrene (MeSH C042309)
